Relations of Homo sapiens RASGRP3 in Comparative Toxicogenomics Database, through Pathway Commons
Pathway Commons computed the links between genes from records about chemicals. Many just mean that two genes share a chemical or a treatment in the cited papers.

RASGRP3 has its expression controlled by PPARA [PMID 19710929].
RASGRP3 is affected by (+)-catechin [PMID 24763279]; (-)-epigallocatechin 3-gallate [PMID 22079256]; 17beta-estradiol [PMID 31614463]; Arsenic [PMID 25304211]; CGP 52608 [PMID 28238834]; Copper [PMID 30911355]; FR900359 [PMID 37730182]; N(alpha)-methyl-L-tryptophan [PMID 31054353]; S-(1,2-dichlorovinyl)-L-cysteine [PMID 35811015]; aflatoxin B1 [PMID 27153756]; all-trans-retinoic acid [PMID 33167477]; aristolochic acid A [PMID 33212167]; benzo[a]pyrene [PMID 27901495]; bisphenol A [PMID 25181051, 29275510, 31601247, 34947998]; butanal [PMID 26079696]; chelator [PMID 30911355]; chromium(6+) [PMID 30690063]; cisplatin [PMID 27392435]; cobalt dichloride [PMID 19320972, 24386269]; cylindrospermopsin [PMID 24921660]; doxorubicin [PMID 29803840]; fulvestrant [PMID 31601247]; lipopolysaccharide [PMID 35811015]; methamphetamine [PMID 25290377]; methotrexate [PMID 16817978].
RASGRP3 is affected by pentanal [PMID 26079696]; pirinixic acid [PMID 19710929]; poly(ethylene glycol) [PMID 24888373]; potassium chromate [PMID 22079256, 22714537]; silicon dioxide [PMID 25895662]; sodium arsenite [PMID 25879800]; sulforaphane [PMID 31838189]; tert-butyl hydroperoxide [PMID 15336504]; valproic acid [PMID 25979313, 29154799].
RASGRP3 is in a complex with RORA.